MNXR114102: (2S)-2-hydroxycarboxylate:NADP+ oxidoreductase

Reaction: NADP(+) (MNXM5) + a (2S)-2-hydroxycarboxylate (MNXM732790) = a 2-oxo acid + NADPH (MNXM738702)
Not balanced or not checked.
Compounds:
- NADP(+) (MNXM5; chebi:58349), C21H25N7O17P3, charge -3, SMILES NC(=O)C1=CC=C[N+]([C@@H]2O[C@H](COP(=O)([O-])OP(=O)([O-])OC[C@H]3O[C@@H](N4C=NC5=C4N=CN=C5N)[C@H](OP(=O)([O-])[O-])[C@@H]3O)[C@@H](O)[C@H]2O)=C1
- a (2S)-2-hydroxycarboxylate (MNXM732790; chebi:58123), C2H2O3*, charge -1, SMILES [*][C@H](O)C(=O)[O-]
- a 2-oxo acid (named as in the source reaction)
- NADPH (MNXM738702; chebi:57783), C21H26N7O17P3, charge -4, SMILES NC(=O)C1=CN([C@@H]2O[C@H](COP(=O)([O-])OP(=O)([O-])OC[C@H]3O[C@@H](N4C=NC5=C4N=CN=C5N)[C@H](OP(=O)([O-])[O-])[C@@H]3O)[C@@H](O)[C@H]2O)C=CC1
EC numbers: 1.1.1.375 (L-2-hydroxycarboxylate dehydrogenase [NAD(P)(+)])

The same reaction in each source database:
- KEGG R10786 ((2S)-2-hydroxycarboxylate:NADP+ oxidoreductase): (S)-2-Hydroxyacid + NADP+ <=> 2-Oxo acid + NADPH + H+
